The GLP‐1 gut‐renal axis
Review of glucagon‐like peptide‐1 receptor agonists for the treatment of type 2 diabetes mellitus in patients with chronic kidney disease and their renal effects. Lance A. Sloan. J Diabetes. 2019 Dec;11(12):938-948. PMC6900024, F2

The GLP‐1 gut‐renal axis. The role of GLP‐1 is to facilitate macronutrient storage through multiple pathways. Two of the pathways shown—the CNS and direct pathways—may affect the kidneys by decreasing intraglomerular pressure. This potentially may result in decreased nutrient loss or energy expenditure needed to reabsorb nutrients such as glucose or amino acids. GLP‐1 works through the pancreatic pathway to increase macronutrient storage in the liver, skeletal muscle, and fat by increasing insulin and decreasing glucagon levels in a glucose‐dependent manner. The dotted lines represent proposed mechanisms whereby the brain, potentially through the autonomic nervous system, may reduce sympathetic activity, insulin resistance, and intraglomerular pressure. Green text indicates an increase; red text indicates a reduction. ATP, adenosine triphosphate; CNS, central nervous system; GI, gastrointestinal; GLP‐1, glucagon‐like peptide‐1; NHE, sodium‐hydrogen exchanger
